MNXR163905: reaction in the MetaNetX namespace

Reaction: iron(III)-biliverdine-IX alpha (MNXM1100875) + an oxidized flavin (MNXM729100) + H2O (WATER) = a reduced flavin (MNXM728238) + O2 (MNXM735438) + verdoheme (MNXM818357)
Not balanced or not checked.
Compounds:
- iron(III)-biliverdine-IX alpha (MNXM1100875; metacycM:CPD-19721), C33H30FeN4O6, charge 0, SMILES C=CC1=C(C)C(=O)N2C1=CC1=C(C)C(CCC(=O)[O-])=C3C=C4C(CCC(=O)[O-])=C(C)C5=[N+]4[Fe]2(N13)[N+]1=C(O)C(C=C)=C(C)C1=C5
- an oxidized flavin (MNXM729100; chebi:60531), C12H8N4O2*, charge -1, SMILES [*]N1C2=CC(C)=C(C)C=C2N=C2C(=O)[N-]C(=O)N=C21
- H2O (WATER; mnx:WATER), H2O, charge 0, SMILES [H]O[H]
- a reduced flavin (MNXM728238; chebi:62787), C12H11N4O2*, charge 0, SMILES [*]N1C2=CC(C)=C(C)C=C2NC2=C1NC(=O)NC2=O
- O2 (MNXM735438; chebi:15379), O2, charge 0, SMILES O=O
- verdoheme (MNXM818357; metacycM:CPD-19719), C33H29FeN4O5, charge -1, SMILES C=CC1=C(C)C2=[O+]C3=C(C=C)C(C)=C4C=C5C(C)=C(CCC(=O)[O-])C6=[N+]5[Fe-2]5(N7C(=CC1=[N+]25)C(C)=C(CCC(=O)[O-])C7=C6)N43

The same reaction in each source database:
- MetaCyc RXN-18343: verdoheme + dioxygen + a reduced [NADPH-hemoprotein reductase] + H+ => iron(III)-biliverdine-IX alpha + H2O + an oxidized [NADPH-hemoprotein reductase]
